Reaction: UDP (MNXM1102128) + a B type 1 histo-blood group antigen (MNXM164449) = UDP-alpha-D-galactose (MNXM1104754) + an alpha-L-Fuc-(1->2)-beta-D-Gal-(1->3)-beta-D-GlcNAc derivative (MNXM163303)
Not balanced or not checked.
Compounds:
- UDP (MNXM1102128; chebi:58223), C9H11N2O12P2, charge -3, SMILES O=C1C=CN([C@@H]2O[C@H](COP(=O)([O-])OP(=O)([O-])[O-])[C@@H](O)[C@H]2O)C(=O)N1
- a B type 1 histo-blood group antigen (MNXM164449; metacycM:Type-1-B-antigen), C26H44NO20*, charge 0, SMILES [*]O[C@@H]1O[C@H](CO)[C@@H](O)[C@H](O[C@@H]2O[C@H](CO)[C@H](O)[C@H](O[C@H]3O[C@H](CO)[C@H](O)[C@H](O)[C@H]3O)[C@H]2O[C@@H]2O[C@@H](C)[C@@H](O)[C@@H](O)[C@@H]2O)[C@H]1NC(C)=O
- UDP-alpha-D-galactose (MNXM1104754; chebi:66914), C15H22N2O17P2, charge -2, SMILES O=C1C=CN([C@@H]2O[C@H](COP(=O)([O-])OP(=O)([O-])O[C@H]3O[C@H](CO)[C@H](O)[C@H](O)[C@H]3O)[C@@H](O)[C@H]2O)C(=O)N1
- an alpha-L-Fuc-(1->2)-beta-D-Gal-(1->3)-beta-D-GlcNAc derivative (MNXM163303; chebi:133509), C20H34NO15*, charge 0, SMILES [*]O[C@@H]1O[C@H](CO)[C@@H](O)[C@H](O[C@@H]2O[C@H](CO)[C@H](O)[C@H](O)[C@H]2O[C@@H]2O[C@@H](C)[C@@H](O)[C@@H](O)[C@@H]2O)[C@H]1NC(C)=O

The same reaction in each source database:
- MetaCyc: UDP-alpha-D-galactose + an H type 1 histo-blood group antigen => a B type 1 histo-blood group antigen + UDP + H+
- ModelSEED: UDP-D-galactopyranose + Type-1-H-Antigen = UDP + Type-1-B-antigen

Names: fucosylgalactoside 3-alpha-galactosyltransferase
EC numbers: 2.4.1.37 (fucosylgalactoside 3-alpha-galactosyltransferase)
Source identifiers: MetaCyc RXN-18244, ModelSEED rxn44626
MetaNetX MNXR121534
